# Slc16a6
Organism: Mus musculus
Protein name: Monocarboxylate transporter 7

Ligands in cell-cell communication lists:
3-Hydroxybutyric acid: listed by MEBOCOST; metabolite transporter; PMID 32144120, 22302940, 38132294